Environmental Pollutants
Perinereis nuntia, Comparative Toxicogenomics Database, MeSH D004785

Environmental Pollutants results in increased expression of mRNA:
- CAT, MGST1, MGST2, MT (PMID 22037546)
